A compound

[Properties]
Formula: C15H24N2O
Exact mass: 248.1889
Mol weight: 248.36

[Reactions]
3 Cadaverine + 4 Pyruvate <=> this compound + 4 L-Alanine + 3 H2O (R09048)
this compound <=> Lupanine (R09049)

[Pathways]
Tropane, piperidine and pyridine alkaloid biosynthesis (map00960)

This compound is 17-Oxosparteine.
KEGG compound C18158

[Cross-references]
PubChem: 96024375
ChEBI: 81549
J-GLOBAL: J102.990H
